# Periplasmic dipeptide transport protein (dppA, PA4496); also called Dipeptide-binding protein, DBP

Organism: Pseudomonas aeruginosa PAO1
Location: Periplasm
General function: Involved in transporter activity
Specific function: Dipeptide-binding protein of a transport system that can be subject to osmotic shock. DppA is also required for peptide chemotaxis

## Reactions
Homocarnosine + Adenosine triphosphate + Water => Homocarnosine + Adenosine diphosphate + Phosphate + Hydrogen ion + ADP

## Metabolites
Adenosine triphosphate; ADP; Cysteinylglycine; D-Alanyl-D-alanine; Homocarnosine; Hydrogen ion; L-Prolinylglycine; Phosphate; Water

## Gene Ontology
Function: transporter activity
Process: establishment of localization; transport